gamma-glutamyl-leucine
Homo sapiens, Comparative Toxicogenomics Database, MeSH C100511

Effects on cell and tissue processes:
- [sodium arsenite affects amino acid metabolic process] which results in increased abundance of gamma-glutamyl-leucine, in Hep G2 Cells (PMID 38734222)
- [Isoniazid affects peptide metabolic process] which results in decreased abundance of gamma-glutamyl-leucine, in Hep G2 Cells (PMID 40015660)
